Tbx18 (MGI:MGI:1923615)
Organism: Mus musculus
Type: Gene Ontology causal activity model

Annotated activities:
- Tbx18 acts causally upstream of or within positive regulation of cell-cell adhesion [mutant phenotype: PMID 18353863]
- Tbx18 acts causally upstream of or within somitogenesis [mutant phenotype: PMID 15155583]
- Tbx18 acts causally upstream of or within cell differentiation (occurs in stria vascularis; results in acquisition of features of basal cell) [mutant phenotype: PMID 18353863]
- Tbx18 acts causally upstream of or within positive regulation of mesenchymal cell proliferation involved in ureter development [genetic interaction: PMID 20110314]
- Tbx18 acts causally upstream of or within anatomical structure formation involved in morphogenesis (results in formation of anatomical entity sinoatrial node) [mutant phenotype: PMID 19096026]
- Tbx18 acts causally upstream of or within cochlea morphogenesis [mutant phenotype: PMID 18353863]
- Tbx18 acts causally upstream of or within ureter development [genetic interaction: PMID 20881014]
- Tbx18 acts causally upstream of or within anterior/posterior axis specification [mutant phenotype: PMID 15155583]
- Tbx18 acts causally upstream of or within morphogenesis of embryonic epithelium [mutant phenotype: PMID 16511601]
- Tbx18 acts causally upstream of or within positive regulation of mesenchymal cell proliferation (occurs in ureter) [mutant phenotype: PMID 16511601]
- Tbx18 acts causally upstream of or within sensory perception of sound [mutant phenotype: PMID 18353863]
- Tbx18 acts causally upstream of or within cell differentiation (occurs in spiral ligament; results in acquisition of features of circulating fibrocyte) [mutant phenotype: PMID 18353863]
- Tbx18 acts causally upstream of or within positive regulation of epithelial cell proliferation (occurs in ureter) [mutant phenotype: PMID 16511601]
- Tbx18 acts causally upstream of or within smooth muscle cell differentiation (occurs in ureter; results in acquisition of features of smooth muscle cell) [mutant phenotype: PMID 16511601]
- Tbx18 acts causally upstream of or within sinoatrial node development [mutant phenotype: PMID 19096026]
- Tbx18 has protein binding; input Tbx15 [physical interaction: PMID 17584735]
- Tbx18 has protein binding; input Six1 [physical interaction: PMID 20110314]